Target: DENND1B
Organism: Homo sapiens
Identifier: Q6P3S1
Protein name: DENN domain-containing protein 1B

Regulation collected from pathway and interaction resources:
FOXP3 (Forkhead box protein P3) regulates transcription of DENND1B [HTRIdb; PMID 20554955]

Intercellular roles and location: intracellular, transmembrane